KRTAP3-2 (keratin associated protein 3-2)
Signalling relations curated in SPIKE. Organism: Homo sapiens.

- Interacts with: TRIP13 (IP) [PMID 16189514]; KRTAP4-12 (IP) [PMID 16189514, 16713569]